Rac2: innate immunity interactions
Curated in InnateDB. Organism: Mus musculus.

- Rac2 interacts with Nos2 (physical association; Nos2 dna). two hybrid, PMID 11457725; coimmunoprecipitation, macrophage, ascites, PMID 11457725; pull down, macrophage, ascites, PMID 11457725
- Rac2 interacts with Tal1 (physical association; Rac2 dna). chromatin immunoprecipitation assay, hematopoietic progenitor cell, hematopoietic cell line, PMID 19346495